cobaltous nitrate
Oncorhynchus mykiss, Comparative Toxicogenomics Database, MeSH C025913

Cobaltous nitrate results in decreased activity of protein:
- G6PD (PMID 23363574)
